# Ovarian carcinomas
Organism: Homo sapiens
Source: UniProt tissue, tissue

Members (7):
1. ARMCX1, ARMCX2, ENOX2, KLK8, MUC16, PLAAT3, TM4SF1